# Multifunctional protein surE (surE, PA3625); also called Stationary-phase survival protein surE, 5'/3'-nucleotidase, Nucleoside monophosphate phosphohydrolase, Exopolyphosphatase

Organism: Pseudomonas aeruginosa PAO1
Location: Cytoplasm (Potential)
General function: Involved in hydrolase activity
Specific function: Nucleotidase with a broad substrate specificity as it can dephosphorylate various ribo- and deoxyribonucleoside 5'- monophosphates and ribonucleoside 3'-monophosphates with highest affinity to 3'-AMP. Also hydrolyzes polyphosphate (exopolyphosphatase activity) with the preference for short-chain- length substrates (P20-25). Might be involved in the regulation of dNTP and NTP pools, and in the turnover of 3'-mononucleotides produced by numerous intracellular RNases (T1, T2, and F) during the degradation of various RNAs. Also plays a significant physiological role in stress-response and is required for the survival of E.coli in stationary growth phase

## Reactions
5'-Ribonucleotide + Water <=> Ribonucleoside + Phosphate
a nucleoside 3'-phosphate + Water => a ribonucleoside + Phosphate
a ribonucleoside monophosphate + Water => a ribonucleoside + Phosphate
A 3'-ribonucleotide + Water => a ribonucleoside + Inorganic phosphate
A 5'-ribonucleotide + Water => a ribonucleoside + Inorganic phosphate
(Polyphosphate)(n) + Water => (polyphosphate)(n-1) + Inorganic phosphate

## Metabolites
2'-Deoxyguanosine 5'-monophosphate; 5-Thymidylic acid; Adenosine; Adenosine monophosphate; Cytidine; Cytidine monophosphate; dCMP; Deoxyadenosine; Deoxyadenosine monophosphate; Deoxycytidine; Deoxyguanosine; Deoxyinosine; Deoxyuridine; DIMP; dUMP; Guanosine; Guanosine monophosphate; Hydrogen ion; Inorganic phosphate; Inosine; Inosinic acid; Nicotinamide riboside; Nicotinamide ribotide; NMN; Phosphate; Pyrophosphate; Thymidine; Triphosphate; Uridine; Uridine 5'-monophosphate; Water; Xanthosine; Xanthylic acid

## Gene Ontology
Function: catalytic activity; hydrolase activity